Urea degradation in Actinobacillus pleuropneumoniae serotype 3 (strain JL03)

Class: Nitrogen metabolism

Sub-pathway: CO(2) and NH(3) from urea (urease route)
Step 1 of 1: Urease subunit gamma, gene ureA (APJL_1651), UniProt B0BRU4, EC 3.5.1.5
  urea + 2 H2O + H(+) = hydrogencarbonate + 2 NH4(+) [RHEA:20557]
  Location: Cytoplasm
  Evidence for the pathway: by sequence model
Step 1 of 1: Urease subunit beta, gene ureB (APJL_1650), UniProt B0BRU3, EC 3.5.1.5
  urea + 2 H2O + H(+) = hydrogencarbonate + 2 NH4(+) [RHEA:20557]
  Location: Cytoplasm
  Evidence for the pathway: by sequence model
Step 1 of 1: Urease subunit alpha, gene ureC (APJL_1649), UniProt B0BRU2, EC 3.5.1.5
  urea + 2 H2O + H(+) = hydrogencarbonate + 2 NH4(+) [RHEA:20557]
  Cofactors: Ni cation
  Location: Cytoplasm
  Evidence for the pathway: by sequence model
